Toll pathway

Organism: Drosophila melanogaster
Source: Reactome R-DME-209449

In Drosophila, the Toll pathway establishes the embryonic dorsoventral axis and triggers innate immune responses to infection, along with the Imd pathway.
The Toll pathway plays a key role in the response to Gram-positive cocci and Fungi by regulating a large set of genes (including antimicrobial peptide genes, many small peptides with unknown function as well as components of the melanization and clotting cascades) by the fat body and in hemocytes that circulate in the hemolymph (De Gregorio et al., 2002). The canonical component of the Toll pathway contains: Spatzle (SPZ), Toll (TL), Pelle (PLL), Tube (TUB), MYD88, Cactus (CACT), Dorsal (DL), Dorsal-related immunity factor (DIF) (Belvin et al., 1996; Tauszig-Delamasure et al., 2002). Many other functions have been proposed for the Toll pathway including hemocyte differentiation (Evans et al., 2003; Meister, 2004), muscle attachment and motoneuron defects (Halfon et al., 1995).
The Toll pathway is activated after the cleavage of SPZ by serine protease cascades. The proteolytic cascade activating SPZ during dorsoventral patterning has been well delineated and involves the serine proteases: Gastrulation defective (GD); Snake (SNK); and Easter (EA), that directly cleave the full-length Spatzle (SPZ) dimer ligand. This cascade is negatively regulated by the serpin SPN27A that acts at the level of EA (Dissing et al., 2001; LeMosy et al., 2001). The cascades activating SPZ during the immune response are much more complex with branches involved in the sensing of Glucan found in fungi (through GNBP3) or Lysine-type peptidoglycans (PGNs) found in gram positive cocci (through PGRP-SA, GNBP1 and PGRP-SD) and via the serine protease, Persephone (PSH), in the sensing of entomopathogenic fungus via the detection of protease. These proteolytic cascades which are not yet well characterised converge and lead to activation of Spatzle-processing enzyme (SPE) that cleave Spatzle in the hemolymph.
The processed SPZ dimer binds to the extracellular part of the Toll (TL) receptor at the plasma membrane. This causes TL to activate and dimerise through its cytoplasmic domains. In response to this activity, the adaptor proteins MYD88, Tube (TUB), and the Ser/Thr kinase Pelle (PLL) are recruited to the TL receptor cytoplasmic region to form the 'signalling complex'. In addition, during dorsoventral patterning in the embryo, the zinc-finger adaptor protein, Weckle (WEK) forms an extra link between MYD88 and the TL receptor (Chen et al., 2006). PLL is activated, autophosphorylates and recruits the DL/DIF dimer, complexed to the NF-kappaB inhibitor orthologue, Cactus (CACT) to the 'signalling complex'. CACT is complexed to NF-kappaB orthologue dimers of either Dorsal (DL) in dorsoventral polarity and larvae immune response or Dorsal-related immunity factor, Dif (DIF), the main transcription factor in the innate immunity response. The next stage is unclear but it is believed that PLL or an unknown kinase tentatively labelled the 'Cactus kinase' phosphorylate CACT and the DL/DIF dimer. CACT in complex with the DL/DIF dimer dissociates from the 'signalling complex'. The phosphorylated CACT is degraded probably by the 26S proteasome, and the now free phosphorylated DL/DIF dimer translocates to the nucleus to activate transcription of genes encoding a battery of antimicrobial peptides in the immune response or genes that organise dorsoventral patterning.
PMID: 16782008, 15229471, 11296245, 14698227, 14734104, 15797509, 14603309, 11350927, 17948019, 14602069, 11743586, 16697918, 15199954, 8970732, 7750635, 17362201, 12032070, 17201680

Part of: Drosophila signaling pathways
Sub-pathways:
- Formation of the trans-membrane 'signalling complex' (followed by: Degradation of NF-kappa-B inhibitor, CACT)
- Degradation of NF-kappa-B inhibitor, CACT (followed by: Transcriptional activtion by phosphorylated DL/DIF dimer)
- Transcriptional activtion by phosphorylated DL/DIF dimer

Participating genes (sub-pathways included) (48): Dif, Myd88, Prosalpha1, Prosalpha2, Prosalpha4, Prosalpha5, Prosalpha6, Prosalpha7, Prosbeta1, Prosbeta2, Prosbeta3, Prosbeta4, Prosbeta5, Prosbeta6, Prosbeta7, Rpn1, Rpn10, Rpn11, Rpn12, Rpn2, Rpn3, Rpn5, Rpn6, Rpn7, Rpn8, Rpn9, Rpt1, Rpt2, Rpt3, Rpt4, Rpt5, Rpt6, SPE, Sem1, Spn27A, Tl, Uch-L5, Usp14, cact, dl, ea, gd, mnd, pll, snk, spz, tub, wek